A quantitative analysis of the kinetics of the G2 DNA damage checkpoint system (CellML model, repository Mehran-AG/CellML_Model_Verification)

Publication: PMID 10500180

This CellML version of the models runs in PCEnv to reproduce the results shown in figure 8 of the published paper. Units have been checked and are consistent.
ABSTRACT: A detailed model of the G2 DNA damage checkpoint (G2DDC) system is presented that includes complex regulatory networks of the mitotic kinase Cdc2, phosphatase Cdc25, Wee1 kinase, and damage signal transduction pathways involving Chk1 and p53. Assumptions on the kinetic equations of the G2DDC are made, and computer simulations are carried out to demonstrate how the various subsystems operate to delay or arrest cell cycle progression. The detailed model could be used to explain various experiments relevant to G2DDC reported recently, including the nuclear export of 1433 bound Cdc25, the down-regulation of cyclin B1 expression by p53, the effect of Chk1 and p53 on Cdc25 levels, and Wee1 degradation. It also is shown that, under certain conditions, p53 is necessary to sustain a G2 arrest.
The complete original paper reference is cited below:
A quantitative analysis of the kinetics of the G2 DNA damage checkpoint system, Baltazar D. Aguda, 1999 Proceedings of the National Academy of Sciences, 96, 11352-11357 PubMed ID: 10500180

Component rate_constants
  values: k1 = 1 first order rate constant, kn1 = 10 first order rate constant, k2 = 0.1 first order rate constant, kn2 = 0.01 first order rate constant, k2_ = 0.1 first order rate constant, k3_ = 100 first order rate constant, kn3_ = 0 first order rate constant, k4 = 0 first order rate constant, k5 = 1 first order rate constant, k6 = 0.01 first order rate constant, k7 = 1 first order rate constant, kn7 = 0.01 first order rate constant, k8 = 0.1 first order rate constant, kn8 = 0.01 first order rate constant, k8_ = 0 first order rate constant, k9 = 1 first order rate constant, kn9 = 1 first order rate constant, k9_ = 0 first order rate constant, k10 = 0 first order rate constant, k11 = 1 first order rate constant, k12 = 0.1 first order rate constant, k13 = 1 first order rate constant, k14 = 0.0005 first order rate constant, k14_ = 1 first order rate constant, k15 = 0.01 first order rate constant, k16 = 0.0002 first order rate constant, k17 = 0.1 first order rate constant, k18 = 1 first order rate constant, kn18 = 0.01 first order rate constant, k20 = 0.1 first order rate constant, k21 = 0.01 first order rate constant, k22 = 0.1 first order rate constant, k23 = 0.1 first order rate constant, kn23 = 1 first order rate constant, kPlk1 = 0 first order rate constant, kPlk1_ = 0 first order rate constant, kctak1 = 0 first order rate constant, kctak1_ = 0 first order rate constant, kex = 1 first order rate constant
Component coefficients
  values: Chk1P_1 = 1, Chk1P_1n = -1, aCdc25_2 = -1, aCdc25Ps216_2 = 1, aCdc25_2n = 1, aCdc25Ps216_2n = -1, p1433_3p = -1, iCdc25Ps216_3p = -1, iCdc25Ps216p1433_3p = 1, p1433_3pn = 1, iCdc25Ps216_3pn = 1, iCdc25Ps216p1433_3pn = -1, iCdc25_2p = -1, iCdc25Ps216_2p = 1, iCdc25_2pn = 1, iCdc25Ps216_2pn = -1, iCdc25_7 = -1, aCdc25_7 = 1, iCdc25_7n = 1, aCdc25_7n = -1, Wee1_8 = -1, Wee1P_8 = 1, Wee1_8n = 1, Wee1P_8n = -1, preMPF_9 = -1, MPF_9 = 1, preMPF_9n = 1, MPF_9n = -1, iCdc25Ps216_18 = -1, aCdc25Ps216_18 = 1, iCdc25Ps216_18n = 1, aCdc25Ps216_18n = -1, MPF_23 = -1, p21_23 = -1, p21MPF_23 = 1, MPF_23n = 1, p21_23n = 1, p21MPF_23n = -1
Component enzymes
  values: Rad3_en1 = -1, Chk1P_en1 = -1, Chk1P_en2P = -1, MPF_en7 = -1, MPF_en8 = -1, aCdc25_en9 = -1, aCdc25Ps216_en9 = -1, Wee1_en9n = -1, iCdcPs216_18 = -1
Component Chk1P
  values: Chk1P = 1e-06
  d(Chk1P)/dtime = V_1 - V_n1
Component Rad3
  values: Rad3 = 0
  d(Rad3)/dtime = V_4 - V_5
Component p53
  values: p53 = 0
  d(p53)/dtime = V_10 - V_11
Component preMPF
  values: preMPF = 1e-06
  d(preMPF)/dtime = V_14 + V_n9 - V_9
Component MPF
  values: MPF = 1e-08
  d(MPF)/dtime = V_9 + V_n23 - (V_n9 + V_23 + V_15)
Component p21
  values: p21 = 0
  d(p21)/dtime = V_20 + V_21 + V_n23 - (V_22 + V_23)
Component p21_MPF
  values: p21_MPF = 0
  d(p21_MPF)/dtime = V_23 - V_n23
Component iCdc25
  values: iCdc25 = 1e-06
  d(iCdc25)/dtime = V_n7 + V_n3_ + V_in - (V_7 + V_2_)
Component iCdc25Ps216
  values: iCdc25Ps216 = 2e-05
  d(iCdc25Ps216)/dtime = V_2_ + V_n18 - (V_18 + V_3_)
Component iCdc25Ps216_protein1433
  values: iCdc25Ps216_protein1433 = 0.03
  d(iCdc25Ps216_protein1433)/dtime = V_3_ - (V_n3_ + V_ex)
Component aCdc25
  values: aCdc25 = 1e-06
  d(aCdc25)/dtime = V_7 + V_n2 - (V_n7 + V_2)
Component aCdc25Ps216
  values: aCdc25Ps216 = 0
  d(aCdc25Ps216)/dtime = V_2 + V_18 - (V_n2 + V_n18)
Component protein1433
  values: protein1433 = 2
  d(protein1433)/dtime = V_6 + V_13 + V_n3_ - (V_3_ + V_12)
Component Wee1
  values: Wee1 = 0.001
  d(Wee1)/dtime = V_16 + V_n8 - V_8
Component Wee1P
  values: Wee1P = 0
  d(Wee1P)/dtime = V_8 - (V_n8 + V_17)
Component aCdc25_T
  aCdc25_T = aCdc25 + aCdc25Ps216
Component V_1
  values: Chk1_T = 1
  Chk1 = Chk1_T - Chk1P
  V_1 = k1 * Chk1 * Rad3
Component V_n1
  V_n1 = kn1 * Chk1P
Component V_2
  V_2 = k2 * Chk1P * aCdc25 + kctak1 * aCdc25
Component V_n2
  V_n2 = kn2 * aCdc25Ps216
Component V_2_
  V_2_ = k2_ * Chk1P * iCdc25 + kctak1_ * iCdc25
Component V_3_
  V_3_ = k3_ * iCdc25Ps216 * protein1433
Component V_n3_
  V_n3_ = kn3_ * iCdc25Ps216_protein1433
Component V_4
  V_4 = k4
Component V_5
  V_5 = k5 * Rad3
Component V_6
  V_6 = k6 * p53
Component V_7
  V_7 = k7 * MPF * iCdc25 + kPlk1 * iCdc25
Component V_n7
  V_n7 = kn7 * aCdc25
Component V_8
  V_8 = k8 * MPF * Wee1 + k8_ * Wee1
Component V_n8
  V_n8 = kn8 * Wee1P
Component V_9
  V_9 = k9 * (aCdc25 + aCdc25Ps216) * preMPF + k9_ * preMPF
Component V_n9
  V_n9 = kn9 * MPF * Wee1
Component V_10
  V_10 = k10
Component V_11
  V_11 = k11 * p53
Component V_12
  V_12 = k12 * protein1433
Component V_13
  V_13 = k13
Component V_14
  V_14 = k14 / (1 + k14_ * p53) * 1
Component V_15
  V_15 = k15 * MPF^2
Component V_16
  V_16 = k16
Component V_17
  V_17 = k17 * Wee1P
Component V_18
  V_18 = k18 * MPF * iCdc25Ps216 + kPlk1_ * iCdc25Ps216
Component V_n18
  V_n18 = kn18 * aCdc25Ps216
Component V_20
  V_20 = k20 * p53
Component V_21
  V_21 = k21
Component V_22
  V_22 = k22 * p21
Component V_23
  V_23 = k23 * MPF * p21
Component V_n23
  V_n23 = kn23 * p21_MPF
Component V_ex
  V_ex = kex * iCdc25Ps216_protein1433
Component V_in
  values: V_in = 1e-05 first order rate constant